Compound: alpha-D-Galactosyl-(1->3)-1D-myo-inositol
KEGG compound C01235
Also called: O-alpha-D-Galactosyl-(1->3)-1D-myo-inositol; 3-O-alpha-D-Galactosyl-1D-myo-inositol; 1-alpha-D-Galactosyl-myo-inositol; Galactinol

## Properties
- Formula: C12H22O11
- Exact mass: 342.1162
- Mol weight: 342.30

## Reactions
- UDP-alpha-D-galactose + myo-Inositol <=> UDP + alpha-D-Galactosyl-(1->3)-1D-myo-inositol (R01192, EC 2.4.1.123)
- alpha-D-Galactosyl-(1->3)-1D-myo-inositol + H2O <=> myo-Inositol + D-Galactose (R01194, EC 3.2.1.22)
- alpha-D-Galactosyl-(1->3)-1D-myo-inositol + Sucrose <=> myo-Inositol + Raffinose (R02411, EC 2.4.1.82)
- alpha-D-Galactosyl-(1->3)-1D-myo-inositol + Raffinose <=> myo-Inositol + Stachyose (R03418, EC 2.4.1.67)

## Pathways
- Galactose metabolism (map00052)
- Metabolic pathways (map01100)

## Comment
- Same as: G10488

## Cross-references
- PubChem: 4456
- ChEBI: 17505
- PDB-CCD: BQZ[PDBj]
- J-GLOBAL: J475.283J
